MNXR206582: reaction in the MetaNetX namespace

Reaction: L-dehydroascorbic acid + 13-hydroxy-E4-neuroprostane + H2O = 13-hydroperoxy-H4-neuroprostane + H(+) + L-ascorbate
Mass and charge balanced.
Compounds:
- L-dehydroascorbic acid (MNXM1108062; chebi:27956), C6H6O6, charge 0, SMILES O=C1O[C@H]([C@@H](O)CO)C(=O)C1=O
- 13-hydroxy-E4-neuroprostane (MNXM1560455; vmhM:CE6462), C22H31O5, charge -1, SMILES CC[C@H]1C(O)CC(=O)[C@H]1/C=C/[C@@H](O)C/C=C\C/C=C/C/C=C\CCC(=O)[O-]
- H2O (WATER; mnx:WATER), H2O, charge 0, SMILES [H]O[H]
- 13-hydroperoxy-H4-neuroprostane (MNXM1560449; vmhM:CE6449), C22H31O6, charge -1, SMILES CC[C@H]1C2CC(OO2)[C@H]1C=C[C@H](C/C=C/C/C=C\C/C=C/CCC(=O)[O-])OO
- H(+) (MNXM1; mnx:PROTON), H, charge 1, SMILES [H+]
- L-ascorbate (MNXM727871; chebi:38290), C6H7O6, charge -1, SMILES O=C1O[C@H]([C@@H](O)CO)C([O-])=C1O

The same reaction in each source database:
- VMH RE2874C: h + L-ascorbate + 13-hydroperoxy-H4-neuroprostane => Water + dehydroascorbide(1-) + 13-hydroxy-E4-neuroprostane
